Pathway figure: Trends in the Contribution of Genetic Susceptibility Loci to Hyperuricemia and Gout and Associated Novel Mechanisms
Paper: Trends in the Contribution of Genetic Susceptibility Loci to Hyperuricemia and Gout and Associated Novel Mechanisms. Jianan Zhao, et al. Front Cell Dev Biol. 2022;10:937855. PMC9259951, F2
Automatic matches of the figure's words to Homo sapiens gene names (unchecked): HNF4G, PNPLA3, LRP2, IGF1R, SLC2A9, GCKR, MLXIP, MLXIPL, STC1, NFAT5, PDZK1, ABCG2, HT, FEA, NLRP3, TLR2, TLR4
Automatic matches of the figure's words to Mus musculus gene names (unchecked): Hnf4g, Pnpla3, Lrp2, Igf1r, Slc2a9, Gckr, Mlxip, Mlxipl, Stc1, Nfat5, Pdzk1, Abcg2, Ht, Nlrp3, Tlr2, Tlr4

Caption: Potential relationship between gene variants and glucolipid metabolism and NLRP3 inflammasome-mediated inflammatory pathways in hyperuricemia and gout. The ingestion of fructose increases uric acid formation via the gluconeogenic pathway. In addition, triglycerides are also produced, increasing free fatty acid contents via the lipid metabolic pathway. Free fatty acids and monosodium urate crystals together stimulate downstream TLR2/4 and NLRP3 inflammasome formation, facilitate the of release IL-1β, and inhibit P62-mediated activation of autophagy and NETosis, ultimately promoting inflammation. Gene variants have different effects on different processes.
